# Zur regulon

Organism: Bacteroides vulgatus ATCC 8482
Source: RegPrecise 3
Regulator type: Transcription factor
Regulation mode: repressor
Size: 6 genes in 3 operons
Method: comparative genomics reconstruction; positions are relative to the first gene's start codon

Regulated operons:
Operon copA
  Site: TTGCAACAAGATTGCAT at -69 (score 5.7)
  copA (BVU_3023): Copper-translocating P-type ATPase (EC 3.6.3.4)
Operon czcB-czcA-czcC
  Site: CCGCAACTTTGTTGCAT at -70 (score 5.3)
  czcB (BVU_2035): Zinc efflux system, CzcB protein
  czcA (BVU_2036): Zinc efflux system, CzcA protein
  czcC (BVU_2037): Zinc efflux system, CzcC protein
Operon zntA-zur
  Site: TTGCAATTTAGTTGCAT at -58 (score 5.8)
  zntA (BVU_2484): Zinc-regulated zinc transporting ATPase ZntA
  zur (BVU_2483): Zinc homeostasis transcriptional regulator Zur, Fur family

Biological process: Zinc homeostasis
Effector: Zinc ion, (Zn2+)
Regulator family: FUR
Regulator locus tag: BVU_2483
Regulog: Zur - Bacteroidaceae
